UQCRQ: pathway-derived functional interactions
Reactome functional interaction network. Organism: Homo sapiens.

UQCRQ acts on [catalysis, same complex, shared input] CYC1, UQCRC1, UQCRC2, UQCRH.
UQCRQ acts on [catalysis] CYCS.
UQCRQ is acted on by [activation] BCS1L, LETM1, TTC19.
UQCRQ is functionally linked, without direction, to [same complex, shared input] LONP1, MT-CYB, UQCC3, UQCR10, UQCR11, UQCRB, UQCRFS1.
UQCRQ is functionally linked, without direction, to [shared input] UQCC1, UQCC2, UQCC5, UQCC6.